Relations of Homo sapiens FER1L6 in Comparative Toxicogenomics Database, through Pathway Commons

FER1L6 is affected by 2,2',5,5'-tetrachlorobiphenyl [PMID 36804509]; 8-Br-cAMP [PMID 20147733]; N-Nitrosopyrrolidine [PMID 32234424]; O-methyleugenol [PMID 32234424]; aflatoxin B1 [PMID 30157460]; benzo[a]pyrene [PMID 27901495, 32234424]; bisphenol A [PMID 27685785, 31601247]; cadmium atom [PMID 24376830]; propanal [PMID 26079696].